Reaction: nitric oxide + superoxide = nitrate
Mass and charge balanced.
Compounds:
- nitric oxide (MNXM1107902; chebi:16480), NO, charge 0, SMILES [N]=O
- superoxide (MNXM1107906; chebi:18421), O2, charge -1, SMILES [O][O-]
- nitrate (MNXM732398; chebi:17632), NO3, charge -1, SMILES O=[N+]([O-])[O-]

The same reaction in each source database:
- BiGG: Nitrate = Nitric oxide + Superoxide anion
- ModelSEED: NO + O2- = Nitrate

Names: peroxynitrite formation (spontanous); NO; peroxynitriteformation-spontanous

Source identifiers: BiGG NO, ModelSEED rxn10795
MetaNetX MNXR191147
